Overactivation, NMDARs leads to Increase, Cell membrane depolarization
Key event relationship 3038, AOP-Wiki
Upstream event: Overactivation, NMDARs
Downstream event: Increase, Cell membrane depolarization

Part of:
- Calcium overload in dopaminergic neurons of the substantia nigra leading to parkinsonian motor deficits (AOP 464)